# NOP receptor
Class: G protein-coupled receptor
Family: Opioid receptors
Genes: human OPRL1; mouse Oprl1; rat Oprl1

Ligands:
1. Endogenous: nociceptin/orphanin FQ [PNOC|Pnoc|Pnoc] (agonist, full agonist; pKi 9.4; mouse; PMID 9353393)
2. (R)-Ro65-6570 (agonist; pKi 9.6; human; PMID 10476866)
3. (R)-Ro65-6570 (agonist; pEC50 7.4; human; PMID 10476866)
4. AT-121 (agonist, partial agonist; pKi 8.4; human; PMID 30158150)
5. AT-403 (agonist, selective; pKi 9.0; human; PMID 29232769)
6. Ac-RYYRIK-NH2 (agonist; pEC50 5.1; human; PMID 9353393)
7. Ac-RYYRIK-NH2 (agonist, partial agonist; pKi 8.8; mouse; PMID 9353393)
8. Ac-RYYRIK-NH2 (agonist, partial agonist; pKi 8.8-9.1; human; PMID 9353393, 12967935)
9. Ac-RYYRWK-NH2 (agonist; pEC50 8.7; human; PMID 9353393)
10. Ac-RYYRWK-NH2 (agonist, partial agonist; pKi 9.2; mouse; PMID 9353393)
11. Ac-RYYRWK-NH2 (agonist, partial agonist, selective; pKi 9.1-10.0; human; PMID 9353393, 12967935)
12. BU08028 (agonist, partial agonist; pKi 8.1; human; PMID 21177476)
13. BU10038 (agonist, partial agonist; pKi 7.8; human; PMID 30916003)
14. MCOPPB (agonist, full agonist; pEC50 9.4; human; PMID 19125610)
15. MCOPPB (agonist, full agonist, selective; pKi 10.1; human; PMID 19125610)
16. N/OFQ-(1-13)-NH2 (agonist, full agonist, selective; pKi 10.1-10.4; human; PMID 12967935, 10369464, 12070757, 9191955)
17. N/OFQ-NH2 (agonist, full agonist; pKi 10.4; human; PMID 12967935)
18. PWT2-N/OFQ (agonist; pEC50 8.8; human; PMID 24903280)
19. PWT2-N/OFQ (agonist; pKi 10.3; human; PMID 24903280)
20. Ro64-6198 (agonist, selective; pEC50 7.4; human; PMID 11006485)
21. Ro64-6198 (agonist, full agonist, selective; pKi 9.4; human; PMID 10758169, 11006485)
22. SCH221510 (agonist; pKi 8.9; mouse; PMID 18492950)
23. SCH221510 (agonist; pKi 9.4; rat; PMID 18492950)
24. SCH221510 (agonist; pEC50 7.9; human; PMID 18492950)
25. SCH221510 (agonist, selective; pKi 9.5; human; PMID 18492950)
26. SCH486757 (agonist; pEC50 7.1; human; PMID 20006596)
27. SCH486757 (agonist; pKi 8.3; human; PMID 20006596)
28. SR16835 (agonist; pEC50 7.3; human; PMID 19773529)
29. SR16835 (agonist; pKi 7.9; human; PMID 19773529)
30. UFP-102 (agonist, full agonist; pKd 10.7; human; PMID 15509719)
31. UFP-112 (agonist, full agonist, selective; pEC50 8.4-9.7; human; PMID 17532097, 19183962)
32. [(pF)Phe4]N/OFQ-(1-13)-NH2 (agonist; pEC50 10.1; human; PMID 15743186)
33. [(pF)Phe4]N/OFQ-(1-13)-NH2 (agonist, full agonist; pKi 10.8-11.3; human; PMID 12070757, 15743186)
34. [3H]Leu-N/OFQ (agonist, full agonist; pKd 10.2; human; PMID 12967935)
35. [3H]N/OFQ (agonist, full agonist; pKd 9.8-10.2; human; PMID 9353393, 8849681)
36. [3H]Tyr14-N/OFQ (agonist, full agonist; pKd 10.0; mouse; PMID 9413015)
37. [Arg14Lys15]N/OFQ (agonist, full agonist; pKi 9.5; human; PMID 11097863)
38. [F/G]N/OFQ-(1-13)-NH2 (agonist, partial agonist; pKi 9.2; human; PMID 12967935)
39. cebranopadol (agonist; pKi 9.1; human; PMID 24713140)
40. cebranopadol (agonist; pEC50 7.9; human; PMID 24713140)
41. cebranopadol (agonist; pKi 9.0; rat; PMID 24713140)
42. nociceptin/orphanin FQ [PNOC|Pnoc|Pnoc] (agonist; pEC50 8.4-9.8; human; PMID 9353393)
43. nociceptin/orphanin FQ [PNOC|Pnoc|Pnoc] (agonist, full agonist; pKi 9.7-10.4; human; PMID 10369464, 12070757, 9413015)
44. sunobinop (agonist, partial agonist, selective; pEC50 8.4; human; PMID 37883189)
45. sunobinop (agonist, partial agonist, selective; pKi 8.5; human; PMID 37883189)
46. AT-076 (antagonist; pKi 8.8; human; PMID 25635572)
47. J-113397 (antagonist, selective; pKi 8.7; human; PMID 10940356)
48. J-113397 (antagonist, selective; pIC50 8.3; human; PMID 10602690)
49. JTC-801 (antagonist; pKi 8.1; human; PMID 11101358)
50. LY2940094 (antagonist, selective; pKi 10.0; human; PMID 24678969, 31937563)
51. NiK-21273 (antagonist; pKB 7.4; human; PMID 22994368)
52. SB 612111 (antagonist, selective; pKi 9.2-9.5; human; PMID 14593080, 17329552)
53. SB 612111 (antagonist; pIC50 8.2-9.7; human; PMID 14593080, 17329552)
54. TRAP-101 (antagonist; pA2 7.8; mouse; PMID 16202610)
55. UFP-101 (antagonist, selective; pKi 10.2; human; PMID 12010780)
56. [Nphe1]N/OFQ-(1-13)-NH2 (antagonist; pKi 8.4; human; PMID 12010780)
57. compound 24 [PMID: 16451050] (antagonist, selective; pKi 9.6; human; PMID 19445927)
58. compound 24 [PMID: 16451050] (antagonist, selective; pIC50 9.6-10.0; human; PMID 19445927, 16451050)
59. peptide III-BTD (antagonist; pKi 7.6; human; PMID 10488086)

Rank order of potency: nociceptin/orphanin FQ (Human)
Rank order of potency: nociceptin/orphanin FQ (Mouse)
Rank order of potency: nociceptin/orphanin FQ (Rat)